Complex: Kcnip1-Kcnd2 complex
Organism: Rattus norvegicus
Source: CORUM 5.0

Subunits:
1. Kcnd2
2. Kcnip1